MNXR174858: ATP phosphohydrolase (disaccharide-importing)

Reaction: H(+) (MNXM1) [side 1] + ADP (MNXM40333) [side 1] + agaroheptaose (MNXM735527) [side 1] + phosphate (MNXM9) [side 1] = ATP (MNXM3) [side 1] + agaroheptaose (MNXM735527) [side 2] + H2O (WATER) [side 1]
Mass and charge balanced. Transport between compartments.
Compounds:
- H(+) (MNXM1; mnx:PROTON), H, charge 1, SMILES [H+]
- ADP (MNXM40333; chebi:456216), C10H12N5O10P2, charge -3, SMILES NC1=NC=NC2=C1N=CN2[C@@H]1O[C@H](COP(=O)([O-])OP(=O)([O-])[O-])[C@@H](O)[C@H]1O
- agaroheptaose (MNXM735527; metacycM:CPD-13450), C42H66O33, charge 0, SMILES OC[C@H]1O[C@@H](O[C@H]2[C@H]3OC[C@@H]2O[C@@H](O[C@H]2[C@@H](O)[C@@H](CO)O[C@@H](O[C@H]4[C@H]5OC[C@@H]4O[C@@H](O[C@H]4[C@@H](O)[C@@H](CO)O[C@@H](O[C@H]6[C@H]7OC[C@@H]6O[C@@H](O[C@@H]6[C@@H](O)[C@H](O)O[C@H](CO)[C@@H]6O)[C@H]7O)[C@@H]4O)[C@H]5O)[C@@H]2O)[C@H]3O)[C@H](O)[C@@H](O)[C@H]1O
- phosphate (MNXM9; chebi:43474), HO4P, charge -2, SMILES [H]OP(=O)([O-])[O-]
- ATP (MNXM3; chebi:30616), C10H12N5O13P3, charge -4, SMILES NC1=NC=NC2=C1N=CN2[C@@H]1O[C@H](COP(=O)([O-])OP(=O)([O-])OP(=O)([O-])[O-])[C@@H](O)[C@H]1O
- H2O (WATER; mnx:WATER), H2O, charge 0, SMILES [H]O[H]
EC numbers: 3.6.3.18 (Transferred entry: 7.5.2.2)

The same reaction in each source database:
- ModelSEED rxn18539 (ATP phosphohydrolase (disaccharide-importing); 3.6.3.18-RXN.ce.metaexp.CPD-13450_CPD-13450; oligosaccharide-transporting ATPase): H2O [inside] + ATP [inside] + agaroheptaose [outside] = ADP [inside] + Phosphate [inside] + H+ [inside] + agaroheptaose [inside]
